Possible Homo sapiens genes, matched automatically to the figure's text: RPL11, RBBP6, SMURF2, NPAS3, MDC1, UBE2A, RPL5, TP53, MDM4, PEX19, AKT1, MDM2, TP53BP1, WWOX, CUL9, TP73, CDKN2AIP, THAP10, ELL
Possible Mus musculus genes, matched automatically to the figure's text: Rpl11, Rbbp6, Smurf2, Npas3, Mdc1, Ube2a, Rpl5, Mdm4, Pex19, Akt1, Mdm2, Wwox, Cul9, Cdkn2aip, Ell, El1

Caption: PPI network of TP53 signaling pathway genes (GeneMANIA). PPI network and functional analysis showing the enriched gene sets in the target network of TP53, TP53BP1, MDM2, MDM4, CKN2A, and CKN2B. Distinct colors of the network edge indicate the bioinformatics methods applied: physical interactions, co-expression, predicted, co-localization, pathway, genetic interactions, and shared protein domains. The distinct colors for the network nodes show the biological functions of the genes. PPI, protein-protein interaction; TP53, tumor protein 53.
Paper: Comprehensive bioinformatics analysis of the TP53 signaling pathway in Wilms’ tumor. Changjing He, et al. Ann Transl Med. 2020 Oct;8(19):1228. PMC7607069, F14
Pathway figure: PPI network of TP53 signaling pathway genes (GeneMANIA)
